Z-Z:*-*:*-*
KEGG reaction class RC02758 (atom-type changes at the reaction centre, the different atoms and the matched atoms)

Substrate-product pairs
* Fe2+ / Fe3+

Reactions
* Oxygen + 4 Fe2+ + 4 H+ <=> 4 Fe3+ + 2 H2O (R00078)

Pathways
* Porphyrin metabolism (rn00860)

Orthologs
* ferritin heavy chain [EC:1.16.3.1] (K00522)
* bacterioferritin [EC:1.16.3.1] (K03594)
* ceruloplasmin [EC:1.16.3.1] (K13624)
* ferritin light chain (K13625)
* hephaestin [EC:1.16.3.1] (K14735)
* ferritin, mitochondrial [EC:1.16.3.1] (K18495)
* frataxin [EC:1.16.3.1] (K19054)
* bacterioferritin B [EC:1.16.3.1] (K22336)
* multicopper oxidase [EC:1.16.3.1] (K22552)
